Enzyme: WNK4 (WNK lysine deficient protein kinase 4)
Species: Homo sapiens
Database: iPTMnet

Substrates (phosphorylation sites) (2):
- STK39 (serine/threonine kinase 39): S371 (neXtProt); T231 (neXtProt); PMID 16083423, 19633012, 20463172
- NEDD4L (NEDD4 like E3 ubiquitin protein ligase): S342 (UniProt); S449 (UniProt); PMID 15328345, 18669648
